MNXR177574: RXN-9754.c

Reaction: (2R)-4-(dimethylsulfaniumyl)-2-hydroxybutanoate + a demethylated methyl acceptor = (2R)-2-hydroxy-4-(methylsulfanyl)butanoate + Methylated-methyl-acceptors
Not balanced or not checked.
Compounds:
- (2R)-4-(dimethylsulfaniumyl)-2-hydroxybutanoate (MNXM1106176; chebi:155853), C6H12O3S, charge 0, SMILES C[S+](C)CC[C@@H](O)C(=O)[O-]
- a demethylated methyl acceptor (MNXM96057; metacycM:Demethylated-methyl-acceptors), H4*, charge 0, SMILES [H][*]([H])([H])[H]
- (2R)-2-hydroxy-4-(methylsulfanyl)butanoate (MNXM1364571; chebi:155852), C5H9O3S, charge -1, SMILES CSCC[C@@H](O)C(=O)[O-]
- Methylated-methyl-acceptors (MNXM730257; seedM:cpd27518), CH3*, charge 0, SMILES [*]C([H])([H])[H]

The same reaction in each source database:
- ModelSEED rxn25814 (RXN-9754.c): H+ + 2-hydroxy-4-methylthiobutanoate + Methylated-methyl-acceptors = 4-dimethylsulfonio-2-hydroxybutyrate + Demethylated-methyl-acceptors
